myelin protein zero-like protein 1
KEGG ortholog K27315
Symbol: MPZL1

Functional classification
- KEGG Orthology (KO) > Brite Hierarchies > Protein families: signaling and cellular processes > Cell adhesion molecules
- Cell adhesion molecules > Immunoglobulin superfamily > MPZ family

Genes in model organisms
- Homo sapiens (human): MPZL1
- Mus musculus (house mouse): Mpzl1
- Rattus norvegicus (rat): Mpzl1
- Danio rerio (zebrafish): mpzl1l

References
- Zannettino AC et al. Novel mesenchymal and haematopoietic cell isoforms of the SHP-2 docking receptor, PZR: identification, molecular cloning and effects on cell migration. Biochem J 370:537-49 (2003) doi:10.1042/BJ20020935
